Pathway figure: Mitochondrial pathway
Paper: Nanodrug delivery in reversing multidrug resistance in cancer cells. Sonali Kapse-Mistry, et al. Front Pharmacol. 2014;5:159. PMC4090910, F3
